MNXR129721: glutathione transferase

Reaction: S-Bromomethyl glutathione (MNXM169058) + bromide (MNXM740736) = dibromomethane (MNXM17271) + glutathione (MNXM490899)
Not balanced or not checked.
Compounds:
- S-Bromomethyl glutathione (MNXM169058; sabiorkM:25333)
- bromide (MNXM740736; chebi:15858), Br, charge -1, SMILES [Br-]
- dibromomethane (MNXM17271; chebi:47077), CH2Br2, charge 0, SMILES [H]C([H])(Br)Br
- glutathione (MNXM490899; chebi:57925), C10H16N3O6S, charge -1, SMILES [NH3+][C@@H](CCC(=O)N[C@@H](CS)C(=O)NCC(=O)[O-])C(=O)[O-]
EC numbers: 2.5.1.18 (glutathione transferase)

The same reaction in each source database:
- SABIO-RK 10444: Reduced glutathione + Dibromomethane = Hydrobromic acid + S-Bromomethyl glutathione
